Pathway: Antibiotic biosynthesis
Organism: Streptomyces hygroscopicus subsp. limoneus

Class: Antibiotic biosynthesis

Member: Validamycin A dioxygenase, gene vldW, UniProt Q15JG7, EC 1.14.11.52
  validamycin A + 2-oxoglutarate + O2 = validamycin B + succinate + CO2 + H(+) [RHEA:48752] PMID:22961651
  validoxylamine A + 2-oxoglutarate + O2 = validoxylamine B + succinate + CO2 + H(+) [RHEA:55648] PMID:22961651
  Cofactors: Fe(2+)
  Evidence for the pathway: curator inference (PMID:22961651)
